Causal activity model. Organism: Danio rerio.

1. activity of tango2 [mutant phenotype: PMID 37577943]
   is causally upstream of or within skeletal muscle fiber development [mutant phenotype: PMID 37577943]
2. activity of tango2 [mutant phenotype: PMID 37577943]
   is causally upstream of or within skeletal myofibril assembly [mutant phenotype: PMID 37577943]
3. activity of tango2 [mutant phenotype: PMID 37577943]
   is causally upstream of or within regulation of lipid metabolic process [mutant phenotype: PMID 37577943]
Other statements:
- molecular_function
- skeletal muscle fiber development
- skeletal myofibril assembly
- tango2

Gene products: tango2

Model: Skeletal muscle fiber development enabled by tango2 Drer